Meglutol (cpd02358) in ModelSEED biochemistry

formula C6H8O5, charge -2, mass 160.0; SMILES CC(O)(CC(=O)[O-])CC(=O)[O-]; InChIKey NPOAOTPXWNWTSH-UHFFFAOYSA-L

Synonyms: (S)-3-Hydroxy-3-methylglutarate; (S)-3-Hydroxy-3-methylglutaric acid; (S)-3-hydroxy-3-methylglutarate; (S)-3-hydroxy-3-methylglutaric acid; (S)-Meglutol; (S)-meglutol; 3-Hydorxy-3-methylglutaric acid; 3-Hydroxy-3-methylglutarate

KEGG C03761; MetaCyc CPD-547; ChEBI 17325

Formed in:
- H2O + HMG-CoA => CoA + H+ + Meglutol (rxn01502, EC 3.1.2.5)
Consumed in:
- Succinyl-CoA + Meglutol <=> Succinate + HMG-CoA (rxn01503, EC 2.8.3.13)
- Malonyl-CoA + Meglutol <=> HMG-CoA + Malonate (rxn45568)